Reaction: myxothiazol [side 1] + H(+) [side 2] + ADP [side 2] + phosphate [side 2] = myxothiazol [side 2] + ATP [side 2] + H2O [side 2]
Mass and charge balanced. Transport between compartments.
Compounds:
- myxothiazol (MNXM1369019; metacycM:CPD0-1244), C25H33N3O3S2, charge 0, SMILES CO/C(=C/C(N)=O)[C@H](C)[C@H](/C=C/C1=CSC(C2=CSC(C(C)/C=C/C=C/C(C)C)=N2)=N1)OC
- H(+) (MNXM1; mnx:PROTON), H, charge 1, SMILES [H+]
- ADP (MNXM40333; chebi:456216), C10H12N5O10P2, charge -3, SMILES NC1=NC=NC2=C1N=CN2[C@@H]1O[C@H](COP(=O)([O-])OP(=O)([O-])[O-])[C@@H](O)[C@H]1O
- phosphate (MNXM9; chebi:43474), HO4P, charge -2, SMILES [H]OP(=O)([O-])[O-]
- ATP (MNXM3; chebi:30616), C10H12N5O13P3, charge -4, SMILES NC1=NC=NC2=C1N=CN2[C@@H]1O[C@H](COP(=O)([O-])OP(=O)([O-])OP(=O)([O-])[O-])[C@@H](O)[C@H]1O
- H2O (WATER; mnx:WATER), H2O, charge 0, SMILES [H]O[H]

The same reaction in each source database:
- ModelSEED: H2O [inside] + ATP [inside] + myxothiazol [inside] = ADP [inside] + Phosphate [inside] + H+ [inside] + myxothiazol [outside]

Names: xenobiotic-transporting ATPase; 3.6.3.44-RXN.ce.metaexp.CPD0-1244_CPD0-1244; ATP phosphohydrolase (steroid-exporting); ATP phosphohydrolase (xenobiotic-exporting); MDR protein; P-glycoprotein; PDR protein; multidrug-resistance protein; pleiotropic-drug-resistance protein; steroid-transporting ATPase
EC numbers: 3.6.3.44 (Transferred entry: 7.6.2.2)
Source identifiers: ModelSEED rxn18873
MetaNetX MNXR175175
